Reaction: phylloquinol (MNXM1364297) + CO2 (MNXM13) + O2 (MNXM735438) + Gla protein precursor (MNXM92342) = 2,3-epoxyphylloquinone (MNXM1370934) + Gla protein (MNXM728977) + H2O (WATER)
Mass and charge balanced.

The same reaction in each source database:
- KEGG: Gla protein + Vitamin K1 epoxide + H2O <=> Gla protein precursor + Phylloquinol + CO2 + Oxygen
- ModelSEED: H2O + H+ + Vitamin K1 oxide + Gla protein = O2 + CO2 + Phytonadiol + Gla protein precursor

Names: peptidyl-glutamate 4-carboxylase (2-methyl-3-phytyl-1,4-naphthoquinone-epoxidizing); R05144; peptidyl-glutamate 4-carboxylase
EC numbers: 4.1.1.90 (peptidyl-glutamate 4-carboxylase)
Source identifiers: KEGG R05144, ModelSEED rxn12005
MetaNetX MNXR109351
